Organism: Teredinibacter turnerae (strain ATCC 39867 / T7901)

Sub-pathway: AMP from ADP
Step 1 of 1: Adenylate kinase, gene adk (TERTU_1196), UniProt C5BRP4, EC 2.7.4.3
  AMP + ATP = 2 ADP [RHEA:12973]
  Location: Cytoplasm
  Function: Catalyzes the reversible transfer of the terminal phosphate group between ATP and AMP. Plays an important role in cellular energy homeostasis and in adenine nucleotide metabolism.
  Evidence for the pathway: by sequence model

Pathway: AMP biosynthesis via salvage pathway (purine metabolism) in Teredinibacter turnerae (strain ATCC 39867 / T7901).
